Organism: Bacillus subtilis 168
Source: SubtiWiki functional category

Genes and their functions:
- brfA (BSU_23540): resolution of stalled translation complexes
   product: ribosome rescue factor
   reaction: binds to non-stop stalled ribosomes, recruits homologous RF2, but not RF1, and induces its transition into an open active conformation [PMID 31776341]
- pth (BSU_00530): ribosome-associated quality control
   product: peptidyl-tRNA hydrolase
   EC: 3.1.1.29
   reaction: H2O + N-acyl-L-α-aminoacyl-tRNA => N-acyl-L-amino acid + H+ + tRNA (according to UniProt)
   localization: cytoplasm (according to UniProt)
   essential: yes
- rqcH (BSU_15640): rescue of stalled ribosomes
   product: ribosome-associated protein quality control factor
   reaction: senses stalled translation intermediates and recruits tRNAAla(UGC) to modify nascent-chain C termini with a polyalanine degron for degradation [PMID 39026760, 34255840, 33259811]
- rqcP (BSU_00590): ribosome-associated quality control
   product: ribosome-associated quality control factor, P-site tRNA stabilizing factor
   reaction: translocates the tRNA moiety from the A site to the P site of stalled 50S ribosomal subunits [PMID 19013177]; required for the synthesis of the poly-Ala degron tail to resolve stalled ribosomes [PMID 33259811]
- rqcU (BSU_28580): initiation of ribosome-associated translation quality control
   product: ribosome quality control (RQC) upstream factor
   reaction: ATPase activity: ATP + H2O => ADP + H+ + phosphate [PMID 38177497, 37205477]; splits stalled ribosomes and targets the nascent peptide for degradation by the ribosome quality control pathway [PMID 38177497, 37205477]
- scpB (BSU_23210): segregation of replication origins
   product: DNA segregation and condensation protein
   reaction: negatively regulates binding of the scpA NTD to the smc neck region [PMID 28286005]
   localization: nucleoid (Multiple) [PMID 16479537]; the condensin (smc)2-scpA-scpB complex is loaded by parB to parS centromeric sites adjacent to the replication origin, travels then from the origin to the terminus at rates >50 kb per minute [PMID 28154080, 24440393, 23475963]
- smpB (BSU_33600): trans-translation
   product: tmRNA-binding protein
   localization: cytoplasm (according to Swiss-Prot)
- ssrA (BSU_misc_RNA_55): trans-translation
   product: tmRNA
- ylmH (BSU_15410): ribosome-associated quality control
   product: ribosome-associated quality control factor
   reaction: binds to the 50S ribosome subunit via 23S rRNA [PMID 38811035]; binds peptidyl-tRNA-50S complexes in a position analogous to that of S4-domain-containing protein rqcP [PMID 38811035]
- yocB (BSU_19150): survival of stress conditions
   product: ribosome hibernation factor Balon

This is the category Ribosome quality control and ribosome rescue

Parent categories: Information processing > Protein synthesis, modification and degradation > Translation
